Pathway figure: Life cycles of MERS-CoV, SARS-CoV, and SARS-CoV-2 in host lung cell
Paper: An overview of Betacoronaviruses-associated severe respiratory syndromes, focusing on sex-type-specific immune responses. Golbarg Rahimi, et al. Int Immunopharmacol. 2021 Mar;92:107365-107365. PMC7797024, F2

Caption: The life cycles of MERS-CoV, SARS-CoV, and SARS-CoV-2 in host lung cell. The entrance of SARS-CoV and MERS-CoV viruses into cells are happened by an endosomal pathway through special receptors on the host cells. The receptor of SARS-CoV is ACE2, which binds through S glycoprotein on the surface of viruses. MERS-CoV bind to the DPP4 receptor through S glycoproteins. The viral RNA is released into the cytoplasm after the virus has entered the host cell. Replication of genome leads to the production of full-length (−) RNA copies of the genome as templates for full-length (+) RNA genomes. Also, transcription of the genome leads to the production of 7–9 RNAs, which produces some structural proteins. S, M, and E proteins are produced at the endoplasmic reticulum (ER) membrane. Nucleocapsids are manufactured in the cytoplasm from genomic RNA and N proteins, followed by budding into the lumen of the intermediate ERGIC (endoplasmic reticulum (ER)–Golgi compartment). The virions are then released by exocytosis from the infected host cell. (life cycle of SARS-CoV-2 is similar to SARS-CoV). The artwork is provided by BioRender (https://biorender.com/).
